# The Relay Aryl Azopyrazole, Photoswitchable Ion Transporter (RAAP-IT) Family (TC 1.D.285)

Transporter Classification Database family. Class 1: Channels/Pores; subclass 1.D: Non-Ribosomally Synthesized Channels.

The Relay Aryl Azopyrazole, Photoswitchable, Ion Transporter (RAAP-IT) Family Relay transporters have emerged as a new class of ion transporters. They are anchored carriers that sit in both leaflets of the bilayer and mediate transport across the membrane by passing ions between them. The relays are themselves membrane impermeable, and therefore must be incorporated into the membrane during vesicle preparation. Grählert and Langton 2024 showed that relay transporters can be delivered to both sides of the membrane of vesicles using a synthetic flippase. By incorporating an aryl azopyrazole photo-switch into the movable arm of the relay transporters, the ion transport activity could be very efficiently and reversibly switched between off and on states. This control is achieved by extension and contraction of their movable arms via photo-isomerization of the central aryl azopyrazole moiety, hence modulating the ability of the relays to pass ions across the membrane.